A biosynthetic gene cluster
Organism: Streptomyces lilacinus (NCBI taxon 68228)
Biosynthetic class: NRPS, Type I (release by macrolactonization); PKS
Locus: KL569388.1, positions 1-36804. Evidence linking the locus to the compound: Gene expression correlated with compound production
Annotation: completeness partial, quality questionable.

Genes, in cluster order
- ctg1_orf1 (1421 aa, + strand). predicted role: biosynthetic, additional; domain order PKS_DH - PKS_ER - PKS_KR
- ctg1_orf2 (105 aa, + strand). domain order ACP
- ctg1_orf3 (1588 aa, + strand). predicted role: biosynthetic; domain order PKS_KS(Hybrid-KS) - PKS_AT - PKS_KR - PKS_PP
- ctg1_orf4 (1259 aa, + strand). predicted role: biosynthetic; domain order Condensation_LCL - AMP-binding - PCP
- ctg1_orf5 (1705 aa, + strand). predicted role: biosynthetic; domain order PKS_KS(Hybrid-KS) - PKS_KR
- ctg1_orf6 (487 aa, + strand). predicted role: biosynthetic, additional; domain order PCP
- ctg1_orf7 (94 aa, + strand)
- ctg1_orf8 (243 aa, + strand)
- ctg1_orf9 (161 aa, + strand)
- ctg1_orf10 (188 aa, + strand)
- ctg1_orf11 (419 aa, + strand). predicted role: biosynthetic, additional; domain order PCP
- ctg1_orf12 (178 aa, + strand). predicted role: biosynthetic, additional; domains Condensation
- ctg1_orf13 (1211 aa, + strand). predicted role: biosynthetic; domain order AMP-binding - PCP - Condensation_LCL
- ctg1_orf14 (419 aa, + strand). predicted role: transport
- ctg1_orf15 (96 aa, + strand). predicted role: transport
- ctg1_orf16 (251 aa, + strand). predicted role: biosynthetic, additional; domain order Thioesterase
- ctg1_orf17 (508 aa, + strand). predicted role: biosynthetic, additional; domain order Condensation_DCL
- ctg1_orf18 (400 aa, + strand). predicted role: biosynthetic, additional; domain order AMP-binding
- ctg1_orf19 (331 aa, + strand). predicted role: biosynthetic, additional; domain order TauD

References: PMID 24242000, PMID 28221346

This cluster makes rakicidin D (MIBiG BGC0001329).

Compounds
- rakicidin D: C24H38N4O7, 494.2740 Da; SMILES CN(CC(N[C@@H]([C@@H](C(N)=O)O)C(OC([C@H](C)CCCCCC)[C@H](C)C(N1)=O)=O)=O)C(/C=C/C1=C)=O; structure evidence: Mass spectrometry